a ganglioside GT1a + H2O = a ganglioside GD1a + N-acetylneuraminate
Rhea reaction RHEA:48472

Left side:
- a ganglioside GT1a [α-Neu5Ac-(2→8)-α-Neu5Ac-(2→3)-β-D-Gal-(1→3)-β-D-GalNAc-(1→4)-[α-Neu5Ac-(2→3)]-β-D-Gal-(1→4)-β-D-Glc-(1↔1')-Cer(3−)]: CHEBI:90501; formula C63H98N5O47R2, charge -3; SMILES *C(=O)N[C@@H](CO[C@@H]1O[C@H](CO)[C@@H](O[C@@H]2O[C@H](CO)[C@H](O[C@@H]3O[C@H](CO)[C@H](O)[C@H](O[C@@H]4O[C@H](CO)[C@H](O)[C@H](O[C@]5(C(=O)[O-])C[C@H](O)[C@@H](NC(C)=O)[C@H]([C@H](O)[C@@H](CO)O[C@]6(C(=O)[O-])C[C@H](O)[C@@H](NC(C)=O)[C@H]([C@H](O)[C@H](O)CO)O6)O5)[C@H]4O)[C@H]3NC(C)=O)[C@H](O[C@]3(C(=O)[O-])C[C@H](O)[C@@H](NC(C)=O)[C@H]([C@H](O)[C@H](O)CO)O3)[C@H]2O)[C@H](O)[C@H]1O)[C@@H](*)O
- H2O [water]: CHEBI:15377; formula H2O, charge 0; SMILES O
Right side:
- a ganglioside GD1a [α-N-acetylneuraminosyl-(2→3)-β-D-galactosyl-(1→3)-N-acetyl-β-D-galactosaminyl-(1→4)-[α-N-acetylneuraminosyl-(2→3)]-β-D-galactosyl-(1→4)-β-D-glucosyl-(1↔1')-ceramide(2−)]: CHEBI:82637; formula C52H82N4O39R2, charge -2; SMILES *C(=O)N[C@@H](CO[C@@H]1O[C@H](CO)[C@@H](O[C@@H]2O[C@H](CO)[C@H](O[C@@H]3O[C@H](CO)[C@H](O)[C@H](O[C@@H]4O[C@H](CO)[C@H](O)[C@H](O[C@]5(C(=O)[O-])C[C@H](O)[C@@H](NC(C)=O)[C@H]([C@H](O)[C@H](O)CO)O5)[C@H]4O)[C@H]3NC(C)=O)[C@H](O[C@]3(C(=O)[O-])C[C@H](O)[C@@H](NC(C)=O)[C@H]([C@H](O)[C@H](O)CO)O3)[C@H]2O)[C@H](O)[C@H]1O)[C@@H](*)O
- N-acetylneuraminate: CHEBI:35418; formula C11H18NO9, charge -1; SMILES CC(=O)N[C@H]1[C@H]([C@H](O)[C@H](O)CO)OC(O)(C(=O)[O-])C[C@@H]1O
Reaction SMILES (left to right): *C(=O)N[C@@H](CO[C@@H]1O[C@H](CO)[C@@H](O[C@@H]2O[C@H](CO)[C@H](O[C@@H]3O[C@H](CO)[C@H](O)[C@H](O[C@@H]4O[C@H](CO)[C@H](O)[C@H](O[C@]5(C(=O)[O-])C[C@H](O)[C@@H](NC(C)=O)[C@]([H])([C@H](O)[C@@H](CO)O[C@]6(C(=O)[O-])C[C@H](O)[C@@H](NC(C)=O)[C@]([H])([C@H](O)[C@H](O)CO)O6)O5)[C@H]4O)[C@H]3NC(C)=O)[C@H](O[C@]3(C(=O)[O-])C[C@H](O)[C@@H](NC(C)=O)[C@H]([C@H](O)[C@H](O)CO)O3)[C@H]2O)[C@H](O)[C@H]1O)[C@@H](*)O.[H]O[H]>>*C(=O)N[C@@H](CO[C@@H]1O[C@H](CO)[C@@H](O[C@@H]2O[C@H](CO)[C@H](O[C@@H]3O[C@H](CO)[C@H](O)[C@H](O[C@@H]4O[C@H](CO)[C@H](O)[C@H](O[C@]5(C(=O)[O-])C[C@H](O)[C@@H](NC(C)=O)[C@]([H])([C@H](O)[C@H](O)CO)O5)[C@H]4O)[C@H]3NC(C)=O)[C@H](O[C@]3(C(=O)[O-])C[C@H](O)[C@@H](NC(C)=O)[C@]([H])([C@H](O)[C@H](O)CO)O3)[C@H]2O)[C@H](O)[C@H]1O)[C@@H](*)O.[H][C@@]1([C@H](O)[C@H](O)CO)OC(O)(C(=O)[O-])C[C@H](O)[C@H]1NC(C)=O
Status: approved, chemically balanced.
General form of 1 reaction(s):
- a ganglioside GT1a (d18:1(4E)) + H2O = a ganglioside GD1a (d18:1(4E)) + N-acetylneuraminate (RHEA:48476)

Literature: PMID:893404
